Eprosartan Action Pathway
Source: PathBank, through Pathway Commons. Organism: Homo sapiens.
These relations were computed from reaction records, so a cited paper may support only one of the underlying steps.

Relations between its molecules:
REN catalyses a step that precedes the step catalysed by ACE.
Angiotensin I is consumed under control of ACE.
Angiotensin I is used to produce Ile(5)-angiotensin II.
ACE controls production of Ile(5)-angiotensin II.
REN controls production of Angiotensin I.
Found in complexes with one another: AGTR1, GNAQ, GNB1, GNG2 [PMID 7972043, 9238069, 10518015, 14734786, 15004227, 15782186 and 4 more].
AGTR1 interacts with GNAQ [PMID 17498700]; GNB1, GNG2.
GNAQ interacts with GNB1 [PMID 26344197, 33961781, 35271311]; GNG2 [PMID 33961781].
GNB1 interacts with GNG2 [PMID 7972043, 9238069, 9789084, 10339615, 10518015, 10744734 and 25 more].

Genes (6): ACE, AGTR1, GNAQ, GNB1, GNG2, REN
Small molecules (2): Angiotensin I; Ile(5)-angiotensin II